# C2a-C3a:*-*:C2a-C3a; C2a-C3a:*-*:C2a-C3a
KEGG reaction class RC01395 (atom-type changes at the reaction centre, the different atoms and the matched atoms)

Substrate-product pairs
* Acetylene / Ethylene

Reactions
* Acetylene + Reduced ferredoxin + 2 H+ + ATP + H2O <=> Ethylene + Oxidized ferredoxin + ADP + Orthophosphate (R05496)
